chetomin
Homo sapiens, Comparative Toxicogenomics Database, MeSH C001598

Chetomin results in decreased expression of mRNA:
- HIF1A (PMID 19744167)

Interactions in context:
- chetomin inhibits the reaction [Oxygen deficiency results in increased expression of EDN1 mRNA] (PMID 21926265)
- chetomin inhibits the reaction [Oxygen deficiency results in increased expression of EDN1 protein] (PMID 21926265)
- chetomin inhibits the reaction [HIF1A protein promotes the reaction [Lipopolysaccharides results in increased expression of VEGFA protein]] (PMID 19744167)
- chetomin inhibits the reaction [HIF1A protein promotes the reaction [TNF protein results in decreased metabolism of Oxygen]] (PMID 19744167)
- chetomin inhibits the reaction [aristolochic acid I results in increased expression of VEGFA protein] (PMID 21554934)
